2-deoxy-D-ribose 1-phosphate degradation in Mycoplasma mobile (strain ATCC 43663 / 163K / NCTC 11711) (Mesomycoplasma mobile)

Class: Carbohydrate degradation

Sub-pathway: D-glyceraldehyde 3-phosphate and acetaldehyde from 2-deoxy-alpha-D-ribose 1-phosphate
Step 2 of 2: Deoxyribose-phosphate aldolase, gene deoC (MMOB5370), UniProt Q6KHA7, EC 4.1.2.4
  2-deoxy-D-ribose 5-phosphate = D-glyceraldehyde 3-phosphate + acetaldehyde [RHEA:12821]
  Location: Cytoplasm
  Evidence for the pathway: by sequence model
